Kinetic measurements of one enzymatic reaction
Homo sapiens: methylenetetrahydrofolate reductase [NAD(P)H] (EC 1.5.1.20), MTHFR (P42898). Source: Purification and characterization of methylenetetrahydrofolate reductase from human cadaver liver (PMID 2383427).
  - reverse direction; tissue liver; cofactor FAD; pH 6.7, 25 °C; concentration(FAD) 2e-06 M, Km(NADPH) 1.2e-05 M
Saccharomyces cerevisiae: methylenetetrahydrofolate reductase [NAD(P)H] (EC 1.5.1.20).
  - reverse direction; rate law Substrate inhibition; recombinant; pH 7.2, 30 °C; Ki(5,10-Methylenetetrahydrofolate) 0.000455 M, concentration(NADPH) 0.0001 M, concentration(5,10-Methylenetetrahydrofolate) 2.5e-05 to 0.0015 M, Km(5,10-Methylenetetrahydrofolate) 1.1e-05 M
Saccharomyces cerevisiae: methylenetetrahydrofolate reductase [NAD(P)H] (EC 1.5.1.20), MET13 (P53128). Source: Metabolic engineering in yeast demonstrates that S-adenosylmethionine controls flux through the methylenetetrahydrofolate reductase reaction in vivo (PMID 11729203).
  - reverse direction; recombinant; pH 7.2, 30 °C; concentration(5,10-Methylenetetrahydrofolate) 5e-05 M, Km(NADPH) 2.1e-05 M, concentration(NADPH) 2.5e-06 to 2e-05 M
Saccharomyces cerevisiae: methylenetetrahydrofolate reductase [NAD(P)H] (EC 1.5.1.20), MET13 (P53128), MTHFR1 (Q9SE60). Source: Metabolic engineering in yeast demonstrates that S-adenosylmethionine controls flux through the methylenetetrahydrofolate reductase reaction in vivo (PMID 11729203).
  - reverse direction; recombinant; pH 7.2, 30 °C; concentration(5,10-Methylenetetrahydrofolate) 2.5e-05 to 0.0015 M, concentration(NADPH) 0.0001 M, Km(5,10-Methylenetetrahydrofolate) 0.000152 M
  - reverse direction; recombinant; pH 7.2, 30 °C; concentration(5,10-Methylenetetrahydrofolate) 5e-05 M, Km(NADPH) 7.3e-06 M, concentration(NADPH) 2.5e-06 to 2e-05 M
Sus scrofa: methylenetetrahydrofolate reductase [NAD(P)H] (EC 1.5.1.20). Source: Purification and properties of methylenetetrahydrofolate reductase from pig liver (PMID 6975779).
  - reverse direction; tissue liver; cofactor FAD; pH 6.7, 25 °C; concentration(FAD) 2e-06 M, kcat 26.67 s^-1, concentration(5,10-Methylenetetrahydrofolate) 3e-06 to 5e-05 M, Km(5,10-Methylenetetrahydrofolate) 1.9e-05 M, Km(NADPH) 1.6e-05 M

Reaction: NADP+ + 5-Methyltetrahydrofolate <-> H+ + NADPH + 5,10-Methylenetetrahydrofolate (SABIO-RK)
Pathways: Metabolic pathways; Methane metabolism; Microbial metabolism in diverse environments; One carbon pool by folate
KEGG Reaction: R01224
MetaNetX Reaction: MNXR145719
Rhea Reaction: 19820